Possible Homo sapiens genes, matched automatically to the figure's text: FAS, FOXO1, TFEB, TFE3
Possible Mus musculus genes, matched automatically to the figure's text: Fas, Foxo1, Tfeb, Tfe3

Caption: Illustration of how excess amino acids upregulate the mTORC1 pathway in cells. mTOR is a key regulator of lipid metabolism. With higher available nutrients, such as Phe (Phenylalanine) and Tryp (Tryptophan), mTORC1 is active and AMPK becomes inactive. mTOR inhibits the transcription factors, that include TFEB and TFE3, to block the targeting of transcriptional genes associated with the autophagy-lysosome (; ; ; ). This ultimately results in lack of autophagy and start of lipophagy leading to an increase in lipid droplet accumulation and ROS. The increase in oxidative stress results in the dysfunction of the mitochondria and ER stress (; ; ). Abbreviations: (AMPK), mechanistic target of Rapamycin complex 1 (mTORC1), (TFEB), (TFE3).
Paper: Visualizing Cancer Cell Metabolic Dynamics Regulated With Aromatic Amino Acids Using DO-SRS and 2PEF Microscopy. Pegah Bagheri, et al. Front Mol Biosci. 2021;8:779702. PMC8714916, F1
Pathway figure: Visualizing Cancer Cell Metabolic Dynamics Regulated With Aromatic Amino Acids Using DO-SRS and 2PEF Microscopy
